Lipid Peroxides
Sus scrofa, Comparative Toxicogenomics Database, MeSH D008054

Effects on cell and tissue processes:
- [bifenthrin affects lipid catabolic process] which results in increased abundance of Lipid Peroxides, in Trophoblasts, Cell Line, Transformed (PMID 33901951)
- [bifenthrin affects lipid catabolic process] which results in increased abundance of Lipid Peroxides, in Endometrium, Epithelial Cells, Cell Line, Transformed (PMID 33901951)
- [[Cadmium Chloride results in increased abundance of Cadmium] which affects lipid catabolic process] which results in increased abundance of Lipid Peroxides, in Adrenal Glands (PMID 34416349)
